Pathway: ubiquinone biosynthesis
Organism: Cupriavidus necator (strain ATCC 17699 / DSM 428 / KCTC 22496 / NCIMB 10442 / H16 / Stanier 337) (Ralstonia eutropha)

Class: Cofactor biosynthesis

Member: 3-demethoxyubiquinol 3-hydroxylase, gene coq7 (H16_A3283), UniProt Q0K6L4, EC 1.14.99.60
  a 5-methoxy-2-methyl-3-(all-trans-polyprenyl)benzene-1,4-diol + AH2 + O2 = a 3-demethylubiquinol + A + H2O [RHEA:50908]
  Cofactors: Fe cation
  Location: Cell membrane; Peripheral membrane protein
  Function: Catalyzes the hydroxylation of 2-nonaprenyl-3-methyl-6-methoxy-1,4-benzoquinol during ubiquinone biosynthesis.
  Evidence for the pathway: by sequence model
Member: 4-hydroxybenzoate octaprenyltransferase, gene ubiA (H16_A3107), UniProt Q0K739, EC 2.5.1.39
  all-trans-octaprenyl diphosphate + 4-hydroxybenzoate = 4-hydroxy-3-(all-trans-octaprenyl)benzoate + diphosphate [RHEA:27782]
  Cofactors: Mg(2+)
  Location: Cell inner membrane; Multi-pass membrane protein
  Function: Catalyzes the prenylation of para-hydroxybenzoate (PHB) with an all-trans polyprenyl group. Mediates the second step in the final reaction sequence of ubiquinone-8 (UQ-8) biosynthesis, which is the condensation of the polyisoprenoid side chain with PHB, generating the first membrane-bound Q intermediate 3-octaprenyl-4-hydroxybenzoate.
  Evidence for the pathway: by sequence model
Member: Probable chorismate pyruvate-lyase, gene ubiC (H16_A3165), UniProt Q0K6Y1, EC 4.1.3.40
  chorismate = 4-hydroxybenzoate + pyruvate [RHEA:16505]
  Location: Cytoplasm
  Evidence for the pathway: by sequence model
Member: Ubiquinone/menaquinone biosynthesis C-methyltransferase UbiE, gene ubiE (H16_A0445), UniProt Q0KEH6, EC 2.1.1.163, 2.1.1.201
  a 2-demethylmenaquinol + S-adenosyl-L-methionine = a menaquinol + S-adenosyl-L-homocysteine + H(+) [RHEA:42640]
  a 2-methoxy-6-(all-trans-polyprenyl)benzene-1,4-diol + S-adenosyl-L-methionine = a 5-methoxy-2-methyl-3-(all-trans-polyprenyl)benzene-1,4-diol + S-adenosyl-L-homocysteine + H(+) [RHEA:28286]
  Function: Methyltransferase required for the conversion of demethylmenaquinol (DMKH2) to menaquinol (MKH2) and the conversion of 2-polyprenyl-6-methoxy-1,4-benzoquinol (DDMQH2) to 2-polyprenyl-3-methyl-6-methoxy-1,4-benzoquinol (DMQH2).
  Evidence for the pathway: by sequence model
